SCO2928 regulon
Streptomyces coelicolor A3(2), Abasy Atlas

Activated targets (2):
- hmgA (SCO1715): weak evidence
- hpd (SCO2927), 4-hydroxyphenylpyruvate dioxygenase: strong evidence

Repressed targets (1):
- SCO2928, transcription regulator AsnC: strong evidence
